SOD1 native and off-folding pathways
Role of Microbial Toxins in Neurodegenerative Diseases: Insights and Future Perspectives. Alka Ashok Singh, et al. Biomolecules. 2026 Jun;16(6). PMC13297615, F9

SOD1 native and off-folding pathways. (A) Native folding (green) yields a stable enzyme after metal binding; ALS-associated mutations (red) promote misfolding and aggregation. (B) SOD1 structure with mutation-prone regions highlighted
